Automatic matches of the figure's words to Homo sapiens gene names (unchecked): CSHL1, NOTCH1, NOTCH2, NOTCH3, NOTCH4, EP300

Caption: Basics of Notch signalling pathway. Notch signalling activation occurs via an interaction between DSL ligand and Notch receptor on adjacent cells. This interaction leads to force being applied to the extracellular domain of Notch, as DSL ligand undergoes endocytosis into the signalling cell, leading to a conformational change within the negative regulatory region (NRR). This conformational change exposes a cleavage site (S2) for the ADAM10 and ADAM17 proteases. The extracellularly truncated Notch protein then undergoes cleavage at site 3 (S3), mediated by γ-secretase, which releases the Notch intracellular domain (NICD). Finally, NICD translocates into the nucleus and interacts with the DNA binding protein RBPj and the transcriptional coactivators MAML and p300 to initiate transcription of downstream targets including the Hes and Hey family of genes.
Paper: A Role for Notch Signalling in Breast Cancer and Endocrine Resistance. Ahmet Acar, et al. Stem Cells Int. 2016;2016:2498764. PMC4736972, Figure 1
Pathway figure: Basics of Notch signalling pathway
